# UGT2B4 (UDP-glucuronosyltransferase 2B4, P06133), Homo sapiens

Lipid metabolism enzyme curated in SwissLipids (SLP:000001708). Curated reactions: 2.

1. 1 UDP-alpha-D-glucuronate + 1 17alpha-estradiol => 1 UDP + 1 17alpha-estradiol 17-O-(beta-D-glucuronate) + 1 H+ (RHEA:52873)
2. 1 UDP-alpha-D-glucuronate + 1 16alpha,17alpha-estriol => 1 UDP + 1 H+ + 1 16alpha,17alpha-estriol 17-O-(beta-D-glucuronate) (RHEA:52917)